Slc29a4+Nt5e
Organism: Mus musculus

Receptors in cell-cell communication lists:
1. Adora1 (Adenosine receptor A1): listed by CellChatDB v2; Adenosine signalling; non-protein signaling; PMID 32514151
2. Adora2a (Adenosine receptor A2a): listed by CellChatDB v2; Adenosine signalling; non-protein signaling; PMID 32514155
3. Adora2b (Adenosine receptor A2b): listed by CellChatDB v2; Adenosine signalling; non-protein signaling; PMID 32514159
4. Adora3 (Adenosine receptor A3): listed by CellChatDB v2; Adenosine signalling; non-protein signaling; PMID 32514163